RHEA:48428: 1-(9Z,12Z-octadecadienoyl)-glycerol + H2O = (9Z,12Z)-octadecadienoate + glycerol + H(+)

Left side:
- 1-(9Z,12Z-octadecadienoyl)-glycerol [1-monolinolein]: CHEBI:75568; formula C21H38O4, charge 0; SMILES CCCCC/C=C\C/C=C\CCCCCCCC(=O)OCC(O)CO
- H2O [water]: CHEBI:15377; formula H2O, charge 0; SMILES O
Right side:
- (9Z,12Z)-octadecadienoate [linoleate]: CHEBI:30245; formula C18H31O2, charge -1; SMILES CCCCC/C=C\C/C=C\CCCCCCCC(=O)[O-]
- glycerol: CHEBI:17754; formula C3H8O3, charge 0; SMILES OCC(O)CO
- H(+) [hydron]: CHEBI:15378; formula H, charge 1; SMILES [H+]
Reaction SMILES (left to right): CCCCC/C=C\C/C=C\CCCCCCCC(=O)OCC(O)CO.[H]O[H]>>CCCCC/C=C\C/C=C\CCCCCCCC(=O)[O-].OCC(O)CO.[H+]
Status: approved, chemically balanced.
Specific form of: a 1-acylglycerol + H2O = glycerol + a fatty acid + H(+) (RHEA:34019)
General form of 1 reaction(s):
- 1-(9Z,12Z-octadecadienoyl)-sn-glycerol + H2O = (9Z,12Z)-octadecadienoate + glycerol + H(+) (RHEA:40603)

Enzymes curated in Swiss-Prot (23 proteins, 10 organisms):
- Homo sapiens (Human): ABHD16A, Phosphatidylserine lipase ABHD16A (O95870; physiological direction left-to-right; experimental; PMID:25290914); ABHD12, Lysophosphatidylserine lipase ABHD12 (Q8N2K0; physiological direction left-to-right; experimental; PMID:22969151, PMID:25290914); MGLL, Monoglyceride lipase (Q99685; physiological direction left-to-right; experimental; PMID:22969151, PMID:24368842); ABHD6, Monoacylglycerol lipase ABHD6 (Q9BV23; physiological direction left-to-right; experimental; PMID:22969151)
- Mus musculus (Mouse): Mgll, Monoglyceride lipase (O35678; physiological direction left-to-right; by similarity); Abhd6, Monoacylglycerol lipase ABHD6 (Q8R2Y0; physiological direction left-to-right; by similarity); Abhd12, Lysophosphatidylserine lipase ABHD12 (Q99LR1; by similarity); Abhd16a, Phosphatidylserine lipase ABHD16A (Q9Z1Q2; physiological direction left-to-right; experimental; PMID:25290914)
- Bos taurus (Bovine): ABHD12, Lysophosphatidylserine lipase ABHD12 (Q08DW9; by similarity); ABHD16A, Phosphatidylserine lipase ABHD16A (Q1JPD2; by similarity); ABHD6, Monoacylglycerol lipase ABHD6 (Q1LZ86; physiological direction left-to-right; by similarity)
- Danio rerio (Zebrafish) (Brachydanio rerio): abhd12, Lysophosphatidylserine lipase ABHD12 (Q08C93; by similarity)
- Gallus gallus (Chicken): ABHD12, Lysophosphatidylserine lipase ABHD12 (Q5ZIN0; by similarity)
- Macaca fascicularis (Crab-eating macaque) (Cynomolgus monkey): ABHD12, Lysophosphatidylserine lipase ABHD12 (Q4R766; by similarity); ABHD16A, Phosphatidylserine lipase ABHD16A (Q4R8P0; by similarity)
- Pongo abelii (Sumatran orangutan) (Pongo pygmaeus abelii): ABHD16A, Phosphatidylserine lipase ABHD16A (Q5R6S0; by similarity)
- Rattus norvegicus (Rat): Abhd6, Monoacylglycerol lipase ABHD6 (Q5XI64; physiological direction left-to-right; by similarity); Abhd12, Lysophosphatidylserine lipase ABHD12 (Q6AYT7; by similarity); Abhd16a, Phosphatidylserine lipase ABHD16A (Q6MG55; by similarity); Mgll, Monoglyceride lipase (Q8R431; by similarity)
- Xenopus laevis (African clawed frog): abhd6-a, Monoacylglycerol lipase abhd6-A (Q6GLL2; physiological direction left-to-right; by similarity); abhd6-b, Monoacylglycerol lipase abhd6-B (Q7SY73; physiological direction left-to-right; by similarity)
- Xenopus tropicalis (Western clawed frog) (Silurana tropicalis): abhd12, Lysophosphatidylserine lipase ABHD12 (B4F753; by similarity)

Literature: PMID:25290914, PMID:24368842, PMID:22969151, PMID:7295742
